# crp regulon

Organism: Mycobacterium tuberculosis H37Rv
Source: Abasy Atlas

Targets (8):
- whiB4, transcriptional regulator WhiB4: weak evidence
- Rv0104, hypothetical protein: weak evidence
- Rv0010c, membrane protein: weak evidence
- Rv2700, alanine-rich protein: weak evidence
- PE22, PE family protein PE22: weak evidence
- sucC, succinyl-CoA ligase subunit beta: weak evidence
- mmpS4, membrane protein MmpS4: weak evidence
- Rv0452, transcriptional regulator: weak evidence

Regulator gene: cAMP receptor protein
